Ortholog: D-erythrulose 4-kinase
KEGG ortholog K20902
Symbol: derK
EC: 2.7.1.210

## Reactions catalysed
- ATP + D-Erythrulose <=> ADP + D-Erythrulose 4-phosphate (R11461)
